Automatic matches of the figure's words to Homo sapiens gene names (unchecked): IRS4, IRS1, IRS2, MDM2

Caption: The IGF-IR is now considered a functional RTK/GPCR hybrid, integrating canonical tyrosine kinase and GPCR signaling. Ligand binding activates classical kinase-dependent signaling pathways, as well as β-arrestin recruitment to GPCR kinase-dependent, phosphorylated serine residues within the C-tail of IGF-IR. β-Arrestin (β-ARR1) induces kinase desensitization and receptor ubiquitination while provoking kinase-independent signaling through the MAPK pathway. [Adapted from Worrall C, Nedelcu D, Serly J, Suleymanova N, Oprea I, Girnita A, Girnita L. Novel mechanisms of regulation of IGF-1R action: functional and therapeutic implications. Pediatr Endocrinol Rev. 2013;10():473–484; © 2019 Illustration Presentation ENDOCRINE SOCIETY].
Paper: Insulin-like Growth Factor-I Receptor and Thyroid-Associated Ophthalmopathy. Terry J Smith, et al. Endocr Rev. 2019 Feb;40(1):236-267. PMC6338478, F8
Pathway figure: IGF-IR is now considered a functional RTK/GPCR hybrid, integrating canonical tyrosine kinase and GPCR signaling
